Pathway figure: Metabolic reprogramming of T cells after allogeneic stem cell transplantation
Paper: Metabolic Targets for Improvement of Allogeneic Hematopoietic Stem Cell Transplantation and Graft-vs.-Host Disease. Natalia M. Tijaro-Ovalle, et al. Front Immunol. 2019;10:295. PMC6411635, Figure 2
Automatic matches of the figure's words to Homo sapiens gene names (unchecked): HK3, HK2, MTOR, FAS

Caption: Metabolic reprogramming of T cells after allogeneic stem cell transplantation. T cells adapt to distinct stressors in order to meet their bioenergetic demand. After HSCT, the engagement of distinct metabolic pathways is correlated with T cell role and function. Glycolysis is the preferred pathway for GVHD-mediating alloactivated T naïve cells after exposure to host antigens, which differentiate them to their effector phenotype and increase the expression of Glut1 receptor. Glycolytic reactions also provide a bridge for macromolecule synthesis, redox balance and cell growth, by producing intermediate metabolites that favor PPP. The generation of pyruvate from glucose yields lactate in the cytoplasm or acetyl-CoA, which enters the TCA cycle in the mitochondria. In alloactivated GVHD-mediating T cells, expression of glucose, amino acid, and fatty acid transporters increase leading to enhanced entry of these compounds (thick arrows). The PI3K/Akt/mTOR pathway favors glycolysis and suppresses FAO. mTOR also potentiates PPP in these cells. GVHD-mediating T cells also use amino-acids, especially glutamine, which enters the cell by the increased expression of Slc7a5 transporters. Glutaminolysis yields α-ketoglutarate that enters the TCA cycle in the mitochondria although mitochondrial metabolism does not seem to be the dominant metabolic profile of alloreactive T cells. In T effector memory cells, the main T subset involved in mediating GVL function, FAO is the dominant energy source and mitochondrial metabolism is significantly enhanced, leading to OXPHOS reactions in the ETC, where higher amounts of ATP are produced, thereby providing sustained energy for cell survival. T regulatory cells are protective against GVHD, by inhibiting predominantly alloactivated GVHD-mediating T cells but inhibit GVL-mediating T memory cells to a lesser extent thereby preserving GVL. Treg cells share metabolic features with GVL cells, as they use FAO as their preferred energy source. mTOR regulation appears to have a distinct effect on Treg cells, as it is necessary for optimizing FAO that leads to adequate Treg differentiation and function. ADP, Adenosine diphosphate; ATP, Adenosine triphosphate; Akt, Protein Kinase B; ETC, Electron transport chain; FAD, Flavin adenine dinucleotide (oxidized state); FADH2, Flavin adenine dinucleotide (reduced state); G-6-P, Glucose-6-phosphate; G6PDH, Glucose-6-phosphate dehydrogenase; Glut1, Glucose transporter1; GVHD, graft-vs.-host diseases; GVL, graft-vs.-leukemia; HK-1/2, Hexokinase-1/2; HSCT, hematopoietic stem cell transplant; mTOR, Mechanistic/mammalian target of rapamycin; NAD, Nicotinamide adenine dinucleotide (oxidized state); NADH, Nicotinamide adenine dinucleotide (reduced state); NADP+, Nicotinamide adenine dinucleotide phosphate (oxidized state); NADPH, Nicotinamide adenine dinucleotide phosphate (reduced state); OXPHOS, Oxidative phosphorylation; PI3K, Phosphatidylinositol-4,5-bisphosphate 3-kinase; PPP, Pentose phosphate pathway; PK, Pyruvate kinase; Slc7a5, Solute carrier family 7 member 5; TCA cycle, Tricarboxylic acid cycle.
